Reaction: S-adenosyl-L-homocysteine + H(+) + an N-terminal-N-methyl-(A/S/P)PK-[protein] = S-adenosyl-L-methionine + an N-terminal-(A/S/P)PK-[protein]
Mass and charge balanced.
Compounds:
- S-adenosyl-L-homocysteine (MNXM1102167; chebi:57856), C14H20N6O5S, charge 0, SMILES NC1=NC=NC2=C1N=CN2[C@@H]1O[C@H](CSCC[C@H]([NH3+])C(=O)[O-])[C@@H](O)[C@H]1O
- H(+) (MNXM1; mnx:PROTON), H, charge 1, SMILES [H+]
- an N-terminal-N-methyl-(A/S/P)PK-[protein] (MNXM727448; metacycM:N-methyl-N-terminal-APS-PK-protein), C15H28N4O3*2, charge 2, SMILES [*]C[C@H]([NH2+]C)C(=O)N1CCC[C@H]1C(=O)N[C@@H](CCCC[NH3+])C([*])=O
- S-adenosyl-L-methionine (MNXM1363767; chebi:59789), C15H23N6O5S, charge 1, SMILES C[S+](CC[C@H]([NH3+])C(=O)[O-])C[C@H]1O[C@@H](N2C=NC3=C2N=CN=C3N)[C@H](O)[C@@H]1O
- an N-terminal-(A/S/P)PK-[protein] (MNXM729205; metacycM:N-terminal-APS-PK-protein), C14H26N4O3*2, charge 2, SMILES [*]C[C@H]([NH3+])C(=O)N1CCC[C@H]1C(=O)N[C@@H](CCCC[NH3+])C([*])=O

The same reaction in each source database:
- MetaCyc: S-adenosyl-L-methionine + an N-terminal-(A/S)PK-[protein] => S-adenosyl-L-homocysteine + an N terminal N-methyl-(A/S)PK-[protein] + H+
- MetaCyc: S-adenosyl-L-methionine + an N-terminal-(A/S/P)PK-[protein] => S-adenosyl-L-homocysteine + an N-terminal-N-methyl-(A/S/P)PK-[protein] + H+

Names: protein N-terminal methyltransferase; protein N-terminal monomethyltransferase
EC numbers: 2.1.1.299 (protein N-terminal monomethyltransferase)
Source identifiers: MetaCyc RXN-12889, MetaCyc RXN-15120
MetaNetX MNXR117789
